probable nucleotide sugar dehydrogenase (PA2022)

Organism: Pseudomonas aeruginosa PAO1
General function: oxidation-reduction process, polysaccharide biosynthetic process
Specific function: NAD binding, UDP-glucose 6-dehydrogenase activity, oxidoreductase activity, acting on the CH-OH group of donors, NAD or NADP as acceptor